EC 2.5.1.16: spermidine synthase (BRENDA) (part 3 of 4)
Reaction: S-adenosyl 3-(methylthio)propylamine + putrescine = S-methyl-5'-thioadenosine + spermidine

Burger, P.B.; Birkholtz, L.M.; Joubert, F.; Haider, N.; Walter, R.D.; Louw, A.I. Structural and mechanistic insights into the action of Plasmodium falciparum spermidine synthase (2007), Bioorg. Med. Chem., 15, 1628-1637.
Organisms: Plasmodium falciparum
Reaction and mechanism: S-adenosyl 3-(methylsulfanyl)propylamine + putrescine = S-methyl-5'-thioadenosine + spermidine (reaction mechanism involving a gate-keeping loop, active site and substrate binding structures and involved residues, structure-function relationship analysis by molecular dynamics simulations of a homology model)
Natural substrates and products: S-adenosylmethioninamine + putrescine -> 5'-S-methyl-5'-thioadenosine + spermidine (spermidine plays an important role in the activation of the eukaryotic translation initiation factor and cell proliferation)
Substrates and products: S-adenosylmethioninamine + putrescine -> 5'-S-methyl-5'-thioadenosine + spermidine
Inhibitors (-): trans-4-Methylcyclohexylamine (i.e. 4MCHA, binding structure)
KM: molecular dynamics
Variants: D196N (site-directed mutagenesis, the mutant activity is reduced by 89% compared to the wild-type enzyme); S197A (site-directed mutagenesis, the mutant activity is reduced by 24% compared to the wild-type enzyme); Y102A (site-directed mutagenesis, the mutant activity is reduced by 91% compared to the wild-type enzyme)
Subunits: structure-function relationship, overview
Crystal structure: construction of a crystal structure homology model, PDB ID: Q9FS5, for the Plasmodium falciparum enzyme from crystal structure 1JQ3 and 1XJ5, structure-function relationship
Application: drug development (the enzyme is a drug target in the malaria parasite, Plasmodium falciparum, due to the vital role of spermidine in the activation of the eukaryotic translation initiation factor and cell proliferation)
Names used: SPDSYN

Kitashiba, H.; Hao, Y.J.; Honda, C.; Moriguchi, T. Two types of spermine synthase gene: MdACL5 and MdSPMS are differentially involved in apple fruit development and cell growth (2005), Gene, 361, 101-111.
Organisms: Malus sylvestris
Protein: ACL5 (Q4ADY3), ACL5 (Q4ADY4), SPMS (Q4ADY5) (ACL5 (Q4ADY3): gene ACL5-2; var. domestica, genes ACL5-1 and ACL5-2, and SPMS; ACL5 (Q4ADY4): gene ACL5-1; var. domestica, genes ACL5-1 and ACL5-2, and SPMS; SPMS (Q4ADY5): gene SPMS; var. domestica, genes ACL5-1 and ACL5-2, and SPMS)
Natural substrates and products: S-adenosylmethioninamine + putrescine -> 5'-S-methyl-5'-thioadenosine + spermidine (functional ACL5 and SPMS are independently involved in apple fruit development and cell growth)
Substrates and products: S-adenosylmethioninamine + putrescine -> 5'-S-methyl-5'-thioadenosine + spermidine (Val149, Ser161, Ala205, and Val235 are involved in the S-adenosylmethioninamine binding)
Source tissue: cell suspension culture; flower; fruit; leaf; genes ACL5 and SPMS are differentially expressed in tissues and suspension cells, expression analysis, overview
Cloning: gene ACL5-1, DNA and amino acid sequence determination and analysis, ACL5-1 complements Spm biosynthesis in an enzyme-deficient yeast mutant, and ectopic expression of ACL5-1 in the Arabidopsis thaliana dwarf mutant acl5 allows recovery of the normal phenotype; gene ACL5-2, DNA and amino acid sequence determination and analysis; gene SPMS, DNA and amino acid sequence determination and analysis, SPMS complements Spm biosynthesis in an enzyme-deficient yeast mutant
Names used: SPDS; Spm synthase

Sano, M.; Nishino, I. Assay for spermidine synthase activity by micellar electrokinetic chromatography with laser-induced fluorescence detection (2007), J. Chromatogr. B, 845, 80-83.
Organisms: Rattus norvegicus
Natural substrates and products: S-adenosylmethioninamine + putrescine -> 5'-S-methyl-5'-thioadenosine + spermidine
Inhibitors (-): 4-methylcyclohexylamine
Specific activity: assay method development using micellar electrokinetic chromatography with laser-induced fluorescence detection and 7-fluoro-4-nitrobenzo-2-oxa-1,3-diazole as a fluorescence derivatization reagent
Source tissue: liver
pH optimum: 7.2 (assay at)
Temperature optimum: 37 °C (assay at)
Names used: SPDS

Krauss, M.; Langnaese, K.; Richter, K.; Brunk, I.; Wieske, M.; Ahnert-Hilger, G.; Veh, R.W.; Laube, G. Spermidine synthase is prominently expressed in the striatal patch compartment and in putative interneurones of the matrix compartment (2006), J. Neurochem., 97, 174-189.
Organisms: Mus musculus, Rattus norvegicus
Protein: gene spdS [Mus musculus]; adult male Wistar rats, gene spdS [Rattus norvegicus]
Localisation: cytoplasm [Rattus norvegicus]
Source tissue: astrocyte [Rattus norvegicus]; brain (the enzyme is prominently expressed in the striatal patch compartment and in putative interneurones of the matrix compartment) [Mus musculus, Rattus norvegicus]; forebrain [Rattus norvegicus]; immunohistochemic tissue expression analysis [Rattus norvegicus]; neuron [Rattus norvegicus]; prostate epithelium [Rattus norvegicus]
Subunits: x * 35000, recombinant His-tagged enzyme, SDS-PAGE, x * 60000, recombinant GST-tagged enzyme, SDS-PAGE [Mus musculus]
Molecular weight: 35000 Da (x * 35000, recombinant His-tagged enzyme, SDS-PAGE, x * 60000, recombinant GST-tagged enzyme, SDS-PAGE) [Mus musculus]; 60000 Da (x * 35000, recombinant His-tagged enzyme, SDS-PAGE, x * 60000, recombinant GST-tagged enzyme, SDS-PAGE) [Mus musculus]
Cloning: gene spdS, expression of the His-tagged and of GST-tagged enzyme in Escherichia coli strain M15, expression in CHO cells [Mus musculus]
Purification: recombinant His-tagged enzyme from Escherichia coli strain M15 by nickel affinity chromatography [Mus musculus]
Names used: SPDS [Mus musculus, Rattus norvegicus]

Kasukabe, Y.; He, L.; Watakabe, Y.; Otani, M.; Shimada, T.; Tachibana, S. Improvement of environmental stress tolerance of sweet potato by introduction of genes for spermidine synthase (2006), Plant Biotechnol., 23, 75-83.
Organisms: Cucurbita ficifolia
Variants: construction of transgenic Ipomoea batatas plants expressing the FSPD1 gene, the plants show twice as high spermidine content as the wild type counterpart in both leaves and storage roots, one of the most characteristic features of the transgenic plants is the increase in the number of storage roots formed under both non-stress and stressful environments, salt and drought stresses suppress storage root growth, but the transgenic plants are less affected producing significantly larger mass of storage roots and starches than wild-type plants under either stress, and also show increased tolerance to chilling- and heat-mediated damage to photosynthesis, phenotype, detailed overview
Cloning: gene FSPD1, expression in Ipomoea batatas cv. Kokei 14 transgenic plants using the Agrobacterium tumefaciens strain EHA101 transfection system
Application: biotechnology the FSPD1 gene is considered useful for gene transfer technology aiming at improving environmental stress tolerance of sweet potato
Organism: gene FSPD1

Lu, P.K.; Tsai, J.Y.; Chien, H.Y.; Huang, H.; Chu, C.H.; Sun, Y.J. Crystal structure of Helicobacter pylori spermidine synthase: a Rossmann-like fold with a distinct active site (2007), Proteins, 67, 743-754.
Organisms: Helicobacter pylori
Protein: gene speE, strain 26695
Reaction and mechanism: S-adenosyl 3-(methylsulfanyl)propylamine + putrescine = S-methyl-5'-thioadenosine + spermidine (the enzyme possesses a Rossmann-like fold with a distinct active site, the enzyme from Helicobacter pylori lacks the gatekeeping loop that facilitates substrate binding in other PAPTs, active site structure)
Natural substrates and products: S-adenosylmethioninamine + putrescine -> 5'-S-methyl-5'-thioadenosine + spermidine (PAPTs are essential for bacterial cell viability)
Substrates and products: S-adenosylmethioninamine + putrescine -> 5'-S-methyl-5'-thioadenosine + spermidine
Subunits: dimer (dimer interaction in enzyme form A crystals, overview, the enzyme shows an N-terminal beta-stranded domain and a C-terminal Rossmann-like domain, structure comparison); tetramer (dimer of dimer assembly, enzyme form B crystals, overview, the enzyme shows an N-terminal beta-stranded domain and a C-terminal Rossmann-like domain, structure comparison)
Molecular weight: 58000 Da (dimeric enzyme form A, analytical ultracentrifugation); 60000 Da (dimeric enzyme form A, gel filtration); 123000 Da (tetrameric enzyme form B, analytical ultracentrifugation); 158000 Da (tetrameric enzyme form B, gel filtration)
Crystal structure: purified recombinant His6-tagged enzyme, also as selenomethionine-labeled enzyme, the latter from 0.1 M sodium HEPES, pH 7.5, with 33% PEG 400, two crystals Forms A and B, belonging to the monoclinic space group P21and orthorhombic space group C2221, are grown under different conditions, X-ray diffraction structure determination and analysis at 2.0-2.5 A resolution, multiwavelength anomalous dispersion
Cloning: gene speE, sequence comparison, overexpression of the N-terminally His6-tagged enzyme in Escherichia coli strain SG13009 and in strain B834 for the selenomethionine-labeled enzyme
Purification: recombinant N-terminally His6-tagged enzyme from Escherichia coli strain SG13009 by nickel affinity chromatography
Names used: PAPT; putrescine aminopropyltransferase

Taylor, M.C.; Kaur, H.; Blessington, B.; Kelly, J.M.; Wilkinson, S.R. Validation of spermidine synthase as a drug target in African trypanosomes (2008), Biochem. J., 409, 563-569.
Organisms: Trypanosoma brucei
Protein: Tb09.v1.0380 (Q38EH6)
Substrates and products: putrescine + S-adenosylmethioninamine -> spermidine + 5'-methylthioadenosine
KM: 0.00009 mM for S-adenosylmethioninamine (pH 7.2, 37°C); 0.205 mM for putrescine (pH 7.2, 37°C)
Variants: downregulation by RNAi correlates with a decrease in intracellular spermidine and cessation of growth in bloodstream form parasites. Phenotype can be rescued by expression of Leishmania major spermidine synthase gene, but not by addition of spermidine to the growth medium
Subunits: x * 33000, calculated, x * 37000, SDS-PAGE
Molecular weight: 33000 Da (x * 33000, calculated, x * 37000, SDS-PAGE); 37000 Da (x * 33000, calculated, x * 37000, SDS-PAGE)
Cloning: expression in Escherichia coli
Purification: recombinant enzyme
Names used: SpSyn

Jacobsson, M.; Gaeredal, M.; Schultz, J.; Karlen, A. Identification of Plasmodium falciparum spermidine synthase active site binders through structure-based virtual screening (2008), J. Med. Chem., 51, 2777-2786.
Organisms: Plasmodium falciparum
Inhibitors (-): 1H-benzimidazol-5-yl(4-[(2Z)-3-phenylprop-2-en-1-yl]piperazin-1-yl)methanone (identified by a five-step structure-based virtual screening procedure as a binder to spermidine synthase active site. Binds reversibly to the active site and partially competes with binding of methylthioadenosine); 2-[(6-amino-5,9-dihydro-4H-purin-8-yl)sulfanyl]acetamide (identified by a five-step structure-based virtual screening procedure as a binder to spermidine synthase active site. Binds reversibly to the active site and competes with binding of methylthioadenosine); 5-(1H-benzimidazol-2-yl)pentan-1-amine (identified by a five-step structure-based virtual screening procedure as a binder to spermidine synthase active site. Binds reversibly to the active site); methyl (2E)-2-(4-hydroxy-3-methoxybenzylidene)hydrazinecarbimidothioate (identified by a five-step structure-based virtual screening procedure as a binder to spermidine synthase active site. Binds reversibly to the active site and partially competes with binding of methylthioadenosine); N-methyl-6-(piperidin-1-yl)hexan-1-amine (identified by a five-step structure-based virtual screening procedure as a binder to spermidine synthase active site. Binds reversibly to the active site); N-[2-(phenylsulfanyl)ethyl]-1H-benzotriazole-5-carboxamide (identified by a five-step structure-based virtual screening procedure as a binder to spermidine synthase active site. Binds reversibly to the active site and partially competes with binding of methylthioadenosine)

Dufe, V.T.; Qiu, W.; Mueller, I.B.; Hui, R.; Walter, R.D.; Al-Karadaghi, S. Crystal structure of Plasmodium falciparum spermidine synthase in complex with the substrate decarboxylated S-adenosylmethionine and the potent inhibitors 4MCHA and AdoDATO (2007), J. Mol. Biol., 373, 167-177.
Organisms: Plasmodium falciparum
Crystal structure: in apo form, in complex with S-adenosylmethioninamine in complex with and two inhibitors, S-adenosyl-1,8-diamino-3-thio-octane and trans-4-methylcyclohexylamine. Binding of S-adenosylmethioninamine stabilizes the conformation of the flexible gatekeeper loop of the enzyme and affects the conformation of the active-site amino acid residues, preparing the protein for binding of the second substrate. Inhibitor S-adenosyl-1,8-diamino-3-thio-octane essentially fills the entire active-site pocket, inhibitor trans-4-methylcyclohexylamine only occupies part of it

Krauss, M.; Weiss, T.; Langnaese, K.; Richter, K.; Kowski, A.; Veh, R.W.; Laube, G. Cellular and subcellular rat brain spermidine synthase expression patterns suggest region-specific roles for polyamines, including cerebellar pre-synaptic function (2007), J. Neurochem., 103, 679-693.
Organisms: Rattus norvegicus
Source tissue: amygdala (highest levels of expression in nucleus accumbens, taenia tecta, cerebellar cortex, cerebral cortical layer I, hippocampus, hypothalamus, mesencephalic raphe nuclei, central and lateral amygdala, and the circumventricular organs); brain (heterogenous expression of spermidine synthase, which primarily localizes to neurons and neuropil. Highest levels of expression in accumbens nucleus, taenia tecta, cerebellar cortx, cerebral cortical layer I, hippocamppus, hippothalamus, mesencephalic raphe nuclei, central and lateral amygdala, and the circumventricular organs); cerebellar cortex (highest levels of expression in nucleus accumbens, taenia tecta, cerebellar cortex, cerebral cortical layer I, hippocampus, hypothalamus, mesencephalic raphe nuclei, central and lateral amygdala, and the circumventricular organs); cerebral cortex (highest levels of expression in nucleus accumbens, taenia tecta, cerebellar cortex, cerebral cortical layer I, hippocampus, hypothalamus, mesencephalic raphe nuclei, central and lateral amygdala, and the circumventricular organs. Distinct presence in mossy fiber terminals of cerebellar cortex); hippocampus (highest levels of expression in nucleus accumbens, taenia tecta, cerebellar cortex, cerebral cortical layer I, hippocampus, hypothalamus, mesencephalic raphe nuclei, central and lateral amygdala, and the circumventricular organs); hypothalamus (highest levels of expression in nucleus accumbens, taenia tecta, cerebellar cortex, cerebral cortical layer I, hippocampus, hypothalamus, mesencephalic raphe nuclei, central and lateral amygdala, and the circumventricular organs); nucleus accumbens (highest levels of expression in nucleus accumbens, taenia tecta, cerebellar cortex, cerebral cortical layer I, hippocampus, hypothalamus, mesencephalic raphe nuclei, central and lateral amygdala, and the circumventricular organs); raphe nucleus (mesencephalic raphe nucelus, highest levels of expression in nucleus accumbens, taenia tecta, cerebellar cortex, cerebral cortical layer I, hippocampus, hypothalamus, mesencephalic raphe nuclei, central and lateral amygdala, and the circumventricular organs); tenia tecta (highest levels of expression in nucleus accumbens, taenia tecta, cerebellar cortex, cerebral cortical layer I, hippocampus, hypothalamus, mesencephalic raphe nuclei, central and lateral amygdala, and the circumventricular organs)

He, L.; Ban, Y.; Inoue, H.; Matsuda, N.; Liu, J.; Moriguchi, T. Enhancement of spermidine content and antioxidant capacity in transgenic pear shoots overexpressing apple spermidine synthase in response to salinity and hyperosmosis (2008), Phytochemistry, 69, 2133-2141.
Organisms: Malus domestica
Variants: transgenic pears overexpressing the apple enzyme show higher spermidine contents and enzyme activity than wild-type. No significant differences are detected between transgenic line and the wild type as regards contents of malondialdehyde and H2O2, and activities of antioxidant enzymes like superoxide dismutase, ascorbate peroxidase, monodehydroascorbate reductase and glutathione reductase. When exposed to NaCl or mannitol stress, both the wild-type and transgenic line exhibit accumulation of spermidine with the latter accumulating more. The transgenic line contains higher antioxidant enzyme activities, less malondialdehyde and H2O2 than the wild-type
Cloning: expression in Pyrus communis

Efrose, R.C.; Flemetakis, E.; Sfichi, L.; Stedel, C.; Kouri, E.D.; Udvardi, M.K.; Kotzabasis, K.; Katinakis, P. Characterization of spermidine and spermine synthases in Lotus japonicus: induction and spatial organization of polyamine biosynthesis in nitrogen fixing nodules (2008), Planta, 228, 37-49.
Organisms: Lotus japonicus
Protein: spds (A2VC28) (fragment)
Source tissue: root nodule (expression in nodule inner cortical cells, vascular bundles, and central tissues. Expression is maximal at early stages of nodule development, while at later stages, the level declines)
Variants: enzyme is able to functionally complement spermidine deficiency in yeast

Wen, X.P.; Pang, X.M.; Matsuda, N.; Kita, M.; Inoue, H.; Hao, Y.J.; Honda, C.; Moriguchi, T. Over-expression of the apple spermidine synthase gene in pear confers multiple abiotic stress tolerance by altering polyamine titers (2008), Transgenic Res., 17, 251-263.
Organisms: Malus domestica
Variants: overexpression of apple spermidine synthase gene in pear. Spermidine titers in wild-type and transgenic lines show diverse changes upon stresses, and these changes are not consistent with the changes in spermidine synthase gene expressions. There are no differences in the sodium concentration in the shoots between the wild type and transgenic line, whereas the copper concentration is higher in the wild type than transgenic line
Cloning: overexpression in Pyrus communis
Application: nutrition (overexpression of the spermidine synthase gene substantially increases the tolerance to multiple stresses by altering the polyamine titers)

Wu, X.B.; Wang, J.; Liu, J.H.; Deng, X.X. Involvement of polyamine biosynthesis in somatic embryogenesis of Valencia sweet orange (Citrus sinensis) induced by glycerol (2009), J. Plant Physiol., 166, 52-62.
Organisms: Citrus sinensis
Activators (+): glycerol (expression of SPDS is barely detectable in the callus grown on callus growth medium (composed of basal Murashige and Tucker salts), which shows steady increase on embryo-inducing medium including 2% glycerol until the end of culture at day 40. Expression level of the gene is induced by glycerol from globular embryos to cotyledonary-stage embryos to a different extent, suggesting that the polyamine biosynthetic genes are related to somatic embryogenesis)
Source tissue: callus (nucellar-derived embryogenic callus of Valencia sweet orange is maintained on callus growth medium composed of basal Murashige and Tucker salts, partially supplemented with glycerol, alpha-difluoromethylornithine or putrescine)
Names used: SPDS; spermidine synthase

Kim, J.H.; Kim, H.S.; Lee, Y.H.; Kim, Y.S.; Oh, H.W.; Joung, H.; Chae, S.K.; Suh, K.H.; Jeon, J.H. Polyamine biosynthesis regulated by StARD expression plays an important role in potato wound periderm formation (2008), Plant Cell Physiol., 49, 1627-1632.
Organisms: Solanum tuberosum
Activators (+): increased enzyme activity after wounding of the potatoe
Source tissue: flower; leaf; root; stem; stolon; tuber
Names used: SPDS; spermidine synthetase

Wen, X.; Ban, Y.; Inoue, H.; Matsuda, N.; Moriguchi, T. Aluminum tolerance in a spermidine synthase-overexpressing transgenic European pear is correlated with the enhanced level of spermidine via alleviating oxidative status (2009), Environ. Exp. Bot., 66, 471-478.
Organisms: Malus domestica
Function: physiological function (in vitro shoots of a transgenic European pear overexpressing apple spermidine synthase (MdSPDS1) and the wild-type are subjected to long-term stress for 0.03 mM AlCl3. SPDS expression level and spermidine titer of the transgenic line are substantially higher than those of wild-type when subjected to long-term Al stress. Transgenic line show showed higher tolerance to Al stress, and its ameliorated performance is closely correlated to polyamine accumulation, especially, to a higher spermidine titer chiefly via alleviating oxidative status as well as by affecting mineral element balance)
Names used: MdSPDS1; spermidine synthase

Valdes-Santiago, L.; Cervantes-Chavez, J.A.; Ruiz-Herrera, J. Ustilago maydis spermidine synthase is encoded by a chimeric gene, required for morphogenesis, and indispensable for survival in the host (2009), FEMS Yeast Res., 9, 923-935.
Organisms: Ustilago maydis
Protein: enzyme is encoded by a chimeric bifunctional gene (Spe-Sdh) that also encodes saccharopine dehydrogenase (Sdh)
Function: malfunction (single spe-sdh mutants are isolated after sexual recombination in planta with a compatible wild-type strain. Mutants are auxotrophic for lysine and spermidine, but not for putrescine, and contain putrescine and spermidine, but not spermine. spe-sdh are were sensitive to stress, unable to carry out the yeast-to-mycelium dimorphic transition, and show attenuated virulence to maize. These phenotypic alterations are reverted by complementation with the wild-type gene)
Cloning: expressed in Escherichia coli
Names used: spe-sdh; spe-sdh (enzyme is encoded by a chimeric bifunctional gene (Spe-Sdh) that also encodes saccharopine dehydrogenase (Sdh)); spermidine synthase

Zhou, X.; Chua, T.K.; Tkaczuk, K.L.; Bujnicki, J.M.; Sivaraman, J. The crystal structure of Escherichia coli spermidine synthase SpeE reveals a unique substrate-binding pocket (2010), J. Struct. Biol., 169, 277-285.
Organisms: Escherichia coli
Substrates and products: S-adenosylmethioninamine + putrescine -> 5'-S-methyl-5'-thioadenosine + spermidine
Subunits: dimer (protein forms a dimer in crystal and solution)
Crystal structure: using the hanging-drop vapour diffusion method. SpeE crystals diffract up to 2.9 A resolution using the Quantum 4-CCD detector. SpeE consists of two domains a small N-terminal beta-strand domain, and a C-terminal catalytic domain that adopts a canonical methyltransferase (MTase) Rossmann fold. Structural comparison of Escherichia coli SpeE to its homologs reveals that it has a large and unique substrate-binding cleft that may account for its lower amine substrate specificity
Cloning: expressed as a His-tagged fusion protein
Purification: using Ni-NTA chromatography
Names used: SpeE; spermidine synthase

Parvin, S.; Kim, Y.; Pulla, R.; Sathiyamoorthy, S.; Miah, M.; Kim, Y.; Wasnik, N.; Yang, D. Identification and characterization of spermidine synthase gene from Panax ginseng (2009), Mol. Biol. Rep., 37, 923-932.
Organisms: Panax ginseng
Protein: C7DZJ5
Function: physiological function (PgSPD expression is slightly induced by mannitol and CuSO4. Salt, chilling, abscisic acid and jasmonic acid trigger a significant induction of PgSPD expression within 12-24 h post-treatment, especially PgSPD is prominently induced by salt (41.5fold))
Expression: up-regulated (enzyme expression is induced by salt and chilling stress, by treatment with mannitol, jasmonic acid, abscisic acid, and CuSO4, expression patterns, overview)
Source tissue: adventitious root; hairy root; leaf; leaf (intermediate expression detected by RT-PCR); tissue specific expression analysis, overview; plantlet (high expression level); plantlet (high expression detected by RT-PCR); root (high expression level); root (high expression detected by RT-PCR, low expression detected in adventitious and hairy roots); shoot; shoot (intermediate expression detected by RT-PCR)
Subunits: x * 36380, sequence calculation; sequence comparison and homology modeling of spemidine synthase
Molecular weight: 36380 Da (x * 36380, sequence calculation); 36390 Da (calculated from sequence)
pI: 5.02 (sequence calculation)
Cloning: gene PgSPD, DNA and amino acid sequence determination and analysis, expression of PgSPD under various environmental stresses at different time points using real time-PCR, overview
Names used: PgSPD; SPDS; spermidine synthase

Hewezi, T.; Howe, P.J.; Maier, T.R.; Hussey, R.S.; Mitchum, M.G.; Davis, E.L.; Baum, T.J. Arabidopsis spermidine synthase is targeted by an effector protein of the cyst nematode Heterodera schachtii (2010), Plant Physiol., 152, 968-984.
Organisms: Arabidopsis thaliana
Natural substrates and products: using yeast two-hybrid assays, spermidine synthase2 is identified as a specific 10A06 interactor. 10A06 is a cyst nematode (Heterodera glycines) secretory protein able to infect Arabidopsis thaliana, that is secreted as an effector into the developing syncytia during early plant parasitism
Function: physiological function (transgenic plants expressing the cyst nematode (Heterodera glycines) effector protein 10A06 exhibit elevated SPDS2 mRNA abundance, significantly higher spermidine content, and increased polyamine oxidase activity. The SPDS2 promoter is strongly activated in the nematode-induced syncytia, and transgenic plants overexpressing SPDS2 show enhanced plant susceptibility to Heterodera schachtii. These data lend strong support to a model in which the cyst nematode effector 10A06 exerts its function through the interaction with SPDS2, thereby increasing spermidine content and subsequently polyamine oxidase activity)
Names used: SPDS2; spermidine synthase

Wen, X.P.; Ban, Y.; Inoue, H.; Matsuda, N.; Moriguchi, T. Spermidine levels are implicated in heavy metal tolerance in a spermidine synthase overexpressing transgenic European pear by exerting antioxidant activities (2010), Transgenic Res., 19, 91-103.
Organisms: Malus domestica
Function: physiological function (to verify whether spermidine synthase can confer long-term multi-heavy metal tolerance, in vitro shoots of a transgenic European pear overexpressing apple SPDS are subjected to stress using either CdCl2, PbCl2, ZnCl2, or a combination thereof. The results suggest that spermidine-levels are implicated in enhanced heavy metal tolerance, possibly by exerting an antioxidant activity as well as by the properties of spermidine per se including metal chelator)
Names used: MdSPDS1; spermidine synthase

Chattopadhyay, M.K.; Chen, W.; Poy, G.; Cam, M.; Stiles, D.; Tabor, H. Microarray studies on the genes responsive to the addition of spermidine or spermine to a Saccharomyces cerevisiae spermidine synthase mutant (2009), Yeast, 26, 531-544.
Organisms: Saccharomyces cerevisiae
Function: malfunction (microarray experiments with a spermidine synthase, spermine oxidase mutant (DELTAspe3DELTAfms1) strain are performed to investigate the responsiveness of yeast genes to supplementation with spermidine or spermine. Expression analysis identified genes responsive to the addition of either excess spermidine or spermine compared to a control culture. Results from global gene expression profiling demonstrate a more major role for spermidine in modulating gene expression in yeast than spermine)
Names used: spe3; spermidine synthase

Gomez-Jimenez, M.C.; Paredes, M.A.; Gallardo, M.; Fernandez-Garcia, N.; Olmos, E.; Sanchez-Calle, I.M. Tissue-specific expression of olive S-adenosyl methionine decarboxylase and spermidine synthase genes and polyamine metabolism during flower opening and early fruit development (2010), Planta, 232, 629-647.
Organisms: Olea europaea
Protein: D2K8S6 (cultivars Arbequina and Picual, gene OeSPDS)
Source tissue: fruit (mesocarp and exocarp at all developmental stages, OeSPDS genes expression patterns during early fruit development, overview); tissue specific SPDS expression analysis, overview; plant ovary (expression in ovules of ovary at anthesis stage); plant ovule (in nucellus, integuments and inner epidermis tissues of fertilized ovules)
Subunits: x * 36932, sequence calculation
Molecular weight: 36932 Da (x * 36932, sequence calculation)
pI: 5.32 (sequence calculation)
Cloning: gene OeSPDS, DNA and amino acid sequence determination and analysis, phylogenetic analysis
Names used: Spd synthase; SPDS

Shi, C.; Welsh, P.A.; Sass-Kuhn, S.; Wang, X.; McCloskey, D.E.; Pegg, A.E.; Feith, D.J. Characterization of transgenic mice with overexpression of spermidine synthase (2012), Amino Acids, 42, 495-505.
Organisms: Homo sapiens
Natural substrates and products: S-adenosylmethioninamine + putrescine -> S-methyl-5'-thioadenosine + spermidine
Function: physiological function (spermidine synthhase is responsible for spermdine synthesis from putrescine, the polyamines putrescine, spermidine and spermine are cationic molecules that are found in all eukaryotic cells and are clearly essential to growth and development)
Variants: generation of transgenic mice overexpressing the human SpdS, the mice are viable and fertile and tissue SpdS activity is increased up to 9fold. This increased SpdS activity does not result in a dramatic elevation of spermidine or spermine levels but leads to a 1.5 to 2fold reduction in tissue spermine:spermidine ratio in heart, muscle and liver tissues with the highest levels of SpdS activity
pH optimum: 6.8-7.2 (assay at)
Cloning: gene spdS, overexpression in transgenic C57BL/6J mice
Names used: SPDS

Grover, A.; Katiyar, S.P.; Singh, S.K.; Dubey, V.K.; Sundar, D. A leishmaniasis study: structure-based screening and molecular dynamics mechanistic analysis for discovering potent inhibitors of spermidine synthase (2012), Biochim. Biophys. Acta, 1824, 1476-1483.
Organisms: Leishmania donovani
Protein: Q9GSR3
Function: ligand docking modeling using the tertiary structure model, overview; physiological function (spermidine synthase is an important enzyme in the synthetic pathway of polyamines in the parasite, is an essential element for the survival of this protozoan)
Subunits: tertiary structure homology modeling using the homologous X-ray crystallographic structure of spermidine synthase from Trypanosoma cruzi, molecular dynamics simulations, overview

Gilroy, C.; Olenyik, T.; Roberts, S.C.; Ullman, B. Spermidine synthase is required for virulence of Leishmania donovani (2011), Infect. Immun., 79, 2764-2769.
Organisms: Leishmania donovani, Leishmania donovani LdBob
Function: malfunction (an enzyme-deficient strain is auxotrophic for polyamines, requires spermidine for growth in its insect vector form, and is adversely impacted in its ability to infect mice) [Leishmania donovani]; physiological function (spermidine synthase is required for virulence of Leishmania donovani) [Leishmania donovani]
Variants: generation of a cell line deficient in spermidine synthase, created by double-targeted gene replacement within a virulent Leishmania donovani background [Leishmania donovani]
Application: medicine (pharmacologic inhibition of spermidine ssynthase, and perhaps all components of the polyamine biosynthetic pathway, is a valid therapeutic strategy for the treatment of visceral and, potentially, other forms of leishmaniasis) [Leishmania donovani]
Names used: SPDSYN [Leishmania donovani]

Neily, M.H.; Matsukura, C.; Maucourt, M.; Bernillon, S.; Deborde, C.; Moing, A.; Yin, Y.G.; Saito, T.; Mori, K.; Asamizu, E.; Rolin, D.; Moriguchi, T.; Ezura, H. Enhanced polyamine accumulation alters carotenoid metabolism at the transcriptional level in tomato fruit over-expressing spermidine synthase (2011), J. Plant Physiol., 168, 242-252.
Organisms: Malus domestica
Protein: MdSPDS1 (Q8GTQ6) (gene SPDS1)
Natural substrates and products: S-adenosylmethioninamine + putrescine -> S-methyl-5'-thioadenosine + spermidine
Function: metabolism (spermidine synthase is a key enzyme for polyamine biosynthesis); homozygous overexpressing transgenic tomato plant lines show a high level of Md-SPDS1 mRNA expression and a 1.5 to 2fold increase in the levels of free spermidine in fruits compared to the wild-type plants. Analysis of pericarp-columella and metabolites in placenta tissues reveal distinct metabolic profiles between the wild-type and transgenic lines, particularly at the late ripening stages, phenotypes, overview. The transgenic tomato fruits also show an increase in carotenoid accumulation, especially in lycopene, and increased ethylene production compared to wild-type fruits. Genes responsible for lycopene biosynthesis, including phytoene synthase, phytoene desaturase, and deoxy-D-xylulose 5-phosphate synthase, are significantly up-regulated in ripe transgenic fruits, whereas genes involved in lycopene degradation, including lycopene-epsilon cyclase and lycopene beta cyclase, are downregulated in the transgenic fruits compared to the wild-type
Cloning: gene SPDS1, functional overexpression in transgenic Solanum lycopersicum cv. Micro-Tom plants via the Rhizobium radiobactor, strain GV2260, or Agrobacterium tumefaciens-mediated transformation method, quantitative real-time PCR enzyme expression analysis